NSF: pathway-derived functional interactions
Reactome functional interaction network. Organism: Homo sapiens.

- NSF acts on [catalysis] GRIA1, GRIA2, GRIA3, GRIA4, GRIP1, GRIP2.
- NSF acts on and is inhibited (-) by [catalysis, inhibition] PICK1.
- NSF is functionally linked, without direction, to [same complex, shared input] BET1, BET1L, BNIP1, GOSR1, GOSR2, NAPA, SCFD1, SEC22B, STX10, STX16, STX18, STX5, STX6, USE1, VAMP3, VAMP4, VTI1A, YKT6.
- NSF is inhibited by (-) [inhibition] TSPAN7.